(Gal)2 (Man)1
KEGG glycan G08595

Properties
* Mass: 504.4
* Composition: (Gal)2 (Man)1

Cross-references
* CCSD
* GlyTouCan: G98396XI
* JCGGDB: JCGG-STR030759
